NOC2L: innate immunity interactions
Curated in InnateDB. Organism: Homo sapiens.

ATXN7 interacts with NOC2L (physical association). affinity chromatography technology, PMID 21078624; pull down, epithelial cell, embryonic kidney cell line, PMID 21078624
EED interacts with NOC2L (physical association). anti bait coimmunoprecipitation, epithelial cell, prostate gland, PMID 24457600; affinity chromatography technology, PMID 24457600
Ipo13 interacts with NOC2L (physical association). two hybrid, PMID 27993670